Lignocellulosic xylitol production from corncob using engineered Kluyveromyces marxianus
Lignocellulosic xylitol production from corncob using engineered Kluyveromyces marxianus . Jia Zhang, et al. Front Bioeng Biotechnol. 2022;10:1029203. PMC9633946, F2

Schematic presentation of the metabolic pathway in modified K. marxianus strains. Upward arrows represent overexpression, and downward arrows represent disruption; the green ones were constructed in YZJ074 by , and the red ones were further constructed in this work.

Possible Homo sapiens genes, matched automatically to the figure's text: ATP8A2, FBP1, FOLR1, FOLR2, FUBP1, RAB14, DECR1, FDPS, FES, XDH, SORD, MICC, TERC, TECR, FER
